IFN-Aging: Coupling Aging With Interferon Response
IFN-Aging: Coupling Aging With Interferon Response. Wei Cao. Front Aging. 2022;3:870489. PMC9261325, F1

Factors driving age-related IFN response. Cells undergo multiple molecular changes in the nuclei (green) and mitochondria (pink) during aging. Cytosolic sensing of TE, ssDNA, or mitochondrial DNA by cGAS activates STING and initiates innate interferon response in aging cells. Interferon signaling via JAK/STAT pathway exerts a profound influence on cellular functions, and its activation constitutes a core program of tissue, organ, and stem cell aging, which likely contributes to the systemic aging process.
